A KEGG ortholog group

## Pathways
- Tight junction (map04530)

## Diseases
- Retinitis pigmentosa (H00527)

## Functional classification
- KEGG Orthology (KO) > Brite Hierarchies > Protein families: genetic information processing > Membrane trafficking
- Membrane trafficking > Others > Rho GTPase associated proteins > Rho guanine nucleotide exchange factors (GEFs)

This ortholog is A-kinase anchor protein 18.
KEGG ortholog K21066
Symbol: ARHGEF18

## Genes in model organisms
- Homo sapiens (human): ARHGEF18
- Mus musculus (house mouse): Arhgef18
- Drosophila melanogaster (fruit fly): cyst
- Caenorhabditis elegans (nematode): Y105E8A.25
- Rattus norvegicus (rat): Arhgef18
- Danio rerio (zebrafish): arhgef18a, arhgef18b

## Cross-references
- GO: 0005085

## References
- Blomquist A et al. Identification and characterization of a novel Rho-specific guanine nucleotide exchange factor. Biochem J 352 Pt 2:319-25 (2000) doi:10.1042/bj3520319
